Relations of Homo sapiens CENPT in Comparative Toxicogenomics Database, through Pathway Commons
Pathway Commons computed the links between genes from records about chemicals. Many just mean that two genes share a chemical or a treatment in the cited papers.

CENPT has its expression controlled by INS [PMID 28628672].
CENPT is affected by 3-isobutyl-1-methyl-7H-xanthine [PMID 28628672]; 4,4'-sulfonyldiphenol [PMID 28628672]; FR900359 [PMID 37730182]; Lactic Acid [PMID 30851411]; N(alpha)-methyl-L-tryptophan [PMID 31054353]; acrolein [PMID 32699268]; aflatoxin B1 [PMID 27153756]; all-trans-retinoic acid [PMID 33167477]; alpha-pinene [PMID 32699268]; aristolochic acid A [PMID 33212167]; benzo[a]pyrene [PMID 27901495]; bis(2-ethylhexyl) phthalate [PMID 37536456]; bisphenol A [PMID 25181051, 29275510, 30816183, 31601247, 32528016, 34947998]; bisphenol F [PMID 28628672]; coumarin [PMID 35688186]; dexamethasone [PMID 28628672]; fulvestrant [PMID 31601247]; indometacin [PMID 28628672]; ozone [PMID 32699268]; silicon dioxide [PMID 25895662]; sunitinib [PMID 31533062]; volatile organic compound [PMID 32699268].